Relations of Homo sapiens NDUFB4P12 in Comparative Toxicogenomics Database, through Pathway Commons

NDUFB4P12 is affected by isobutanol [PMID 29432896].